Pathway figure: Selected ALS-mutated genes associated with autophagy
Paper: Non-cell autonomous autophagy in amyotrophic lateral sclerosis: A new promising target?. Francesca Rosso, et al. Neurobiol Dis. 2026 Jan;218(NA). PMC12856966, F1
Candidate Homo sapiens genes, from OCR of the figure and alias matching: C9orf72, TBK1, VCP, KIF5A, OPTN, DCTN1, SQSTM1, UBQLN2, TUBA4A, VAPB, CHMP2B, ALS2, FIG4, SOD1, CCNF
Candidate Mus musculus genes, from OCR of the figure and alias matching: C9orf72, Tbk1, Vcp, Kif5a, Optn, Dctn1, Sqstm1, Ubqln2, Tuba4a, Vapb, Chmp2b, Als2, Fig4, Sod1, Ccnf, mn

Caption: Several genes that are mutated in ALS converge on key aspects of autophagy in both neuronal and non-neuronal cells in the CNS and in muscle fibres. For instance, C9ORF72, TBK1, VAPB, and UBQLN2 encode proteins that play direct roles in the initiation of autophagy. Mutations in these genes lead to various issues, including the accumulation of dipeptide repeat proteins, reduced activation of the autophagy receptors, disruption of autophagic flux, and impaired regulation of autophagy initiation and lysosomal acidification. The autophagy receptors OPTN and SQSTM1/p6 are crucial for selectively recognizing cargo; mutations in their genes hinder binding to ubiquitinated substrates, thereby disrupting autophagosome maturation. Additionally, genes encoding proteins involved in autophagosome maturation and fusion include CHMP2B, VCP, and TBK1. Mutations in CHMP2B affect the function of the ESCRT-III complex and the fusion process between autophagosome and lysosomes. In contrast, mutations in VCP cause aberrant activation of autophagy, which also impairs autophagosome–lysosome fusion. The regulation of endosomal maturation involves ALS2, FIG4, and VCP. DCTN1, KIF5A, and TUBA4A are critical for microtubule-based transport. Mutated SOD1 reduces the efficiency of the ubiquitin proteosome system and the degradation of misfolded TDP-43. As a result, dysfunctional proteins encoded by these genes lead to a blockage of the autophagic pathway, contributing to the accumulation of protein aggregates within MNs, glial cells, and muscle cells. Created in BioRender. Cristofani, R. (2026) https://BioRender.com/awb8cmm
